Compound: 2,5-Xylidine
KEGG compound C18993
Also called: 2,5-Dimethyl-benzenamine

Properties
* Formula: C8H11N
* Exact mass: 121.0891
* Mol weight: 121.1796

Cross-references
* CAS: 95-78-3
* PubChem: 124489665
* ChEBI: 518305
* PDB-CCD: XYD[PDBj]
